Organism: Mus musculus
Source: PhosphoSitePlus regulatory sites

Modified sites with a known effect (1):
- T1135 phosphorylation: NRRIRTLtEPSVDLN | domain RICTOR_phospho | process: autophagy, inhibited; transcription, inhibited | PMID 34706731

Protein: Rictor (RPTOR independent companion of MTOR, complex 2)
Protein type: Adaptor/scaffold; Cell cycle regulation; Ubiquitin conjugating system
UniProt: Q6QI06
